Glucosyl-4,4'-diaponeurosporenoate
KEGG compound C16147

[Properties]
- Formula: C36H50O7
- Exact mass: 594.3557
- Mol weight: 594.78

[Reactions]
- 4,4'-Diaponeurosporenic acid <=> Glucosyl-4,4'-diaponeurosporenoate (R07655, EC 2.4.1.-)
- Glucosyl-4,4'-diaponeurosporenoate <=> Staphyloxanthin (R07656, EC 2.3.1.-)

[Pathways]
- Carotenoid biosynthesis (map00906)
- Metabolic pathways (map01100)
- Biosynthesis of secondary metabolites (map01110)

[Modules]
- Staphyloxanthin biosynthesis, bacteria, farnesyl-PP => staphyloxanthin (M01038)

[Classification]
- Lipids > PR  Prenol lipids > PR01 Isoprenoids > PR0106 C30 isoprenoids (triterpenes) > PR010601 Acyclic triterpenoids

[Cross-references]
- PubChem: 47205457
- ChEBI: 80353
- LIPIDMAPS: LMPR0106010065
- J-GLOBAL: J2.798.387A
